RHEA:78415: carbendazim + H2O = N-(1H-1,3-benzodiazol-2-yl)carbamate + methanol + H(+)

Left side:
- carbendazim: CHEBI:3392; formula C9H9N3O2, charge 0; SMILES COC(=O)Nc1nc2ccccc2[nH]1
- H2O [water]: CHEBI:15377; formula H2O, charge 0; SMILES O
Right side:
- N-(1H-1,3-benzodiazol-2-yl)carbamate: CHEBI:228250; formula C8H6N3O2, charge -1; SMILES O=C([O-])Nc1nc2ccccc2[nH]1
- methanol: CHEBI:17790; formula CH4O, charge 0; SMILES CO
- H(+) [hydron]: CHEBI:15378; formula H, charge 1; SMILES [H+]
Reaction SMILES (left to right): COC(=O)NC1=NC2=C(C=CC=C2)N1.[H]O[H]>>O=C([O-])NC1=NC2=CC=CC=C2N1.CO.[H+]
Status: approved, chemically balanced.
Cross-references: MetaCyc RXN-24157; KEGG R13239
Comment: RHEA:78415 part of RHEA:78411

Enzymes curated in Swiss-Prot (1 proteins, 1 organisms):
- Nocardioides sp. (strain SG-4G): mheI, Carbendazim hydrolyzing esterase (C8CP46; curator inference)

Literature: PMID:20228105
